TAG biosynthesis pathway (A)
Effect of Single and Combined Expression of Lysophosphatidic Acid Acyltransferase, Glycerol-3-Phosphate Acyltransferase, and Diacylglycerol Acyltransferase on Lipid Accumulation and Composition in Neochloris oleoabundans. Camilo F. Muñoz, et al. Front Plant Sci. 2019;10:1573. PMC6895027, F1

TAG biosynthesis pathway (A). glycerol 3-phosphate acyltransferase (GPAT), lysophosphatidic acid acyltransferase (LPAT), phosphatidic acid phosphatase (PAP), diacylglycerol acyltransferase (DGAT). Schematic representation of expression plasmids pUC-AcobDGAT, pUC-AcobGPAT, pUC-AcobLPAT, and pUC-AcobDGL (B). PCR amplification of aph7 gene from wild type (WT) and transformant lines (C). CaMV35S promoter (P), hygromycin B resistance gene aph7, 3´ untranslated region CaMV (T), and 2A self-cleaving peptide of foot-and-mouth disease virus (FMDV).

Possible Homo sapiens genes, matched automatically to the figure's text: TNFSF14, PPAT, GPAM, REG3A, ASAP2, MRPS30, PAPOLA, PDAP1, TUSC2, ASAP1, DGAT1, TMED7, LINC01194
